a (3R)-3-hydroxypimeloyl-[acp] (cpd48505) in ModelSEED biochemistry

formula C18H30N2O11PRS, charge -2; SMILES *[NH2+][C@@H](COP(=O)([O-])OCC(C)(C)[C@@H](O)C(=O)NCCC(=O)NCCSC(=O)C[C@H](O)CCCC(=O)[O-])C(*)=O

Synonyms: a (3R)-3-hydroxypimeloyl-[acyl-carrier-protein]; a (3R)-3-hydroxypimelyl-[acp]; a (3R)-3-hydroxypimelyl-[acyl-carrier-protein]; a (3R)-6-carboxy-3-hydroxyhexanoyl-[acp]

MetaCyc 3R-hydroxy-Pimeloyl-ACPs

Consumed in:
- a (3R)-3-hydroxypimeloyl-[acp] <=> H2O + a 2-enoyl-pimeloyl-[acp] (rxn57778)
- NADP + a (3R)-3-hydroxypimeloyl-[acp] <=> NADPH + H+ + a 3-oxopimeloyl-[acp] (rxn58064)